TNF-alpha NF-kB signaling pathway
Rattus norvegicus pathway, WikiPathways WP457
This pathway was inferred from Homo sapiens pathway WP231(r28972)] with a 85% conversion rate.
Classified as: tumor necrosis factor mediated signaling pathway

TNF-alpha/NF-kB Signaling Pathway. This cancer signaling pathway is available at Cancer Cell Map and NetPath and is part of a collaborative project between the Computational Biology Center at Memorial Sloan-Kettering Cancer Center, PandeyLab at Johns Hopkins University and Institute of Bioinformatics. If you use this pathway, please cite the Cancer Cell Map and NetPath websites until the pathway is published.

Steps of the pathway:
- Trpc4ap -> Traf2
- Trpc4ap -> Tradd
- Trpc4ap is linked to Ptk2
- Traf2 is linked to TRAF1
- TRAF1 is linked to Birc2 (promoted by Tnfrsf1b)
- TRAF1 -> Flna
- TRAF1 -> PEG3
- TRAF1 -> Chuk:Ikbkb:Ikbkg complex
- TRAF1 -> Birc3
- TRAF1 -> Birc2
- Birc2 -> Traf2
- Birc2 -> Pias3
- Map3k3 is linked to Bag4
- Bag4 -> Gab1
- Map3k1 -> Ripk1
- Map3k1 -> Rpl4
- Map3k1 -> RPS13
- Map3k1 -> Cdc37
- Map3k1 -> Hsp90aa1
- Map3k1 -> Rpl30
- Map3k1 -> Hsp90ab1
- Map3k1 is linked to MAP3K7IP1 (Tab1)
- Map3k1 -> Fkbp5
- Ripk1 -> Traf3
- Ripk1 -> Tradd
- Ripk1 -> Ripk3
- Ripk1 -> Traf2
- Ripk1 -> TRAF1
- Ripk1 -> Ptk2
- Ripk1 -> Hsp90aa1
- Ripk1 -> Map3k3
- Ripk1 -> Ikbkg
- Ripk1 -> Zfand5
- Ripk1 -> Rnf216
- Tradd -> TRAF1
- Tradd -> Stat1
- Ripk3 -> Ripk1
- Ripk3 -> Traf2
- Ripk1 -> Ripk1
- Traf2 -> Alpl
- Traf2 -> Tnfrsf8
- Traf2 is linked to Fadd
- Traf2 -> Cav1 (promoted by Tnfrsf1b, Tradd)
- Traf2 -> Ripk1
- Traf2 -> Tifa
- Traf2 -> TAB3
- Traf2 -> Tank
- Traf2 -> Tbk1
- Traf2 -> Pkn1
- Traf2 -> Cyld
- Traf2 -> MAP3K7IP1 (Tab1)
- Traf2 -> Map3k7ip2 (Tab2)
- Traf2 -> Nr2c2
- Alpl -> Traf3
- TAB3 -> Traf6
- TAB3 -> Traf2 (promoted by Nr2c2)
- TAB3 -> Nr2c2
- Traf6 -> Psmb5
- Traf6 -> Psmc1
- Traf6 -> Psmc2
- Traf6 -> Psmc3
- Traf6 -> Psmd1
- Traf6 -> Psmd3
- Traf6 -> Psmd7
- Traf6 -> Psmd12
- Traf6 -> Psmd13
- Traf6 -> Kcnq1
- Traf6 -> Psmd6
- Nr2c2 -> TAB3
- Tank -> Traf3
- Tbk1 -> Tank
- Tbk1 -> TBKBP1
- Tbk1 -> Tbk1
- Tbk1 is linked to Tbk1
- Cyld -> Traf6
- Cyld -> Ikbkg
- Ikbkg -> Hsp90ab1
- Ikbkg -> Chuk
- Ikbkg -> TXLNA
- Ikbkg is linked to TNFAIP3
- Ikbkg -> TNFAIP3
- Ikbkg -> Nfkb1
- Chuk -> Cdc37
- Chuk -> Fkbp5
- Chuk -> Rela
- Fkbp5 -> Cdc37
- Fkbp5 -> Hsp90aa1
- Fkbp5 is linked to MAP3K7IP1 (Tab1)
- Fkbp5 -> Chuk
- MAP3K7IP1 (Tab1) is linked to Map3k14
- Map3k14 -> Alpl
- Map3k14 -> Traf3
- Map3k14 -> TRAF5
- Map3k14 -> Traf6
- Map3k14 -> Traf2
- Rela -> Nfkbib
- TNFAIP3 -> TRAF1
- TNFAIP3 -> Ripk1
- TNFAIP3 -> Ptpn11
- Map3k7ip2 (Tab2) -> Traf6
- Map3k7ip2 (Tab2) -> TAB3
- Map3k7ip2 (Tab2) is linked to Ube2i
- Nr2c2 -> Cul1
- Zfand5 -> Traf6
- Tbk1 -> Hsp90ab1
- Map3k8 is linked to Pebp1
- Cops3 -> Chuk
- Gsk3b -> Hsp90ab1
- Ikbkb is linked to Gsk3b
- Ikbkb -> Chuk
- Glg1 -> Nfkbib
- Ikbke -> KTN1
- Ikbke -> Cdc37
- Wdr68 (Dcaf7) -> Csnk2a2
- Nfkb2 -> Tnip2
- Nfkb2 -> Ddx3x
- Nfkb2 -> Unc5cl
- Crebbp -> Nfkbia
- Nfkb1 -> Nfkb1
- Nfkb1 is linked to Nfkb1
- Nfkb1 -> Rela
- Nfkb1 -> Nfkbia
- Rela is linked to Smarca4
- Nfkbia -> Rel
- Rel -> Rel (dashed line)
- RELB -> Rela
- Hdac2 -> Hdac1
- Hdac2 -> Rnf25
- Papola -> Nfkbib
- Akap8 -> RGD1561988 (Mcc)
- Akap8 -> Polr1c
- Bcl3 -> Kpna2
- Usp2 -> Nkiras2
- Actl6a -> POLR1D
- Actl6a -> Polr1a
- Ube2d2 -> Unc5cl
- Ube2d2 is linked to Ube2d2
- Nfkbiz is linked to Nfkbiz
- PPP1R13L -> Tnip2
- PPP1R13L -> LOC681193 (Polr2sl1)
- PPP1R13L -> Cd3eap (Polr1g)
- Tnfrsf1a -> Birc2:Traf2:Ripk1:Tradd complex
- Tnfrsf1a -> Trpc4ap
- Tnfrsf1a -> Traf2
- Tnfrsf1a -> Dap
- Tnfrsf1a -> Bag4
- Tnfrsf1a -> Nsmaf
- Tnfrsf1a -> Ptk2
- Tnfrsf1a -> Fancd2
- Tnfrsf1a -> Stat1
- Tnfrsf1a -> Ube2i
- Tnfrsf1b -> Traf2:Birc3:TRAF1 complex
- Tnfrsf1b -> Stat1
- Tnfrsf1b -> Fancd2
- Tnfrsf11a -> Traf6
- Tnfrsf11a -> Traf2
- Traf4 -> Rps6kb1
- Traf4 -> Traf4 (dashed line)
- Ripk2 -> TRAF1
- Cflar -> Fadd
- Cflar -> TRAF1
- Cflar -> Casp3
- Traip -> Traf2
- Traip -> TRAF1
- Traip -> Cyld
- Casp8 -> Ripk1
- Casp8 -> Ripk1:Traf2:Fadd:Tradd complex
- Casp8 -> TRAF1
- Casp8 -> Map3k14
- Gnb2l1 (Rack1) -> Nsmaf
- Cradd -> Ripk1
- Cradd -> Casp2
- Casp8ap2 -> Traf2
- Casp7 -> Tnfrsf1a
- Map3k3 -> Map2k5
- Prkcz is linked to Rnf216
- Prkaca is linked to Rnf216
- Nfkbie -> Rel
- Nfkbie -> Rela
- Nfkbie is linked to Nfkbie

Also drawn, without a connecting line: CASP10; Gene Symbol; Gene; Csnk2a1

Gene products (183): G3bp2, Nkiras1, Fbl, Nfkbib, Hsp90ab1, Rps6kb1, Elp1, Iqgap2, Rnf25, Casp2, Ikbke, Ktn1, Mcc, Relb, Kpna3, Ikbkg, Cav1, Glg1, Map3k1, Psmc1, Psmc3, Capn3, Map3k8, Commd1, Akt1, Csnk2b, Ywhae, Polr1c, Fbxw11, Pdcd2, Hsp90aa1, Gsk3b, Tnf, Cul1, Actl6a, Ripk1, Rela, Dcaf7, Psmd12, Tifa, Tnfrsf1b, Traf4, Cradd, Ppp2ca, Csnk2a1, Traf2, Kpna6, Nfkbiz, Rpl4, Nfkbia, Ube2i, Cops3, Cyld, Zfand5, HIST3H3, Birc2, Ywhah, Txlna, Traf6, Tab2, Psmd1, Ripk3, Psmd7, Traf3, Tnfrsf8, Nlrp4, Fadd, Btrc, Nfkb1, Tnfrsf1a, Mcm5, Map2k5, Nkiras2, Flna, Peg3, Hdac2, Polr1e, Tank, Ywhaz, Map3k14, Gtf2i, Fkbp5, Rps13, Rpl30, Traf5, Ccar2, Casp3, Ywhag, Ppp1r13l, Tbk1, Tnip1, Rpl8l1, Bag4, Nfkb2, Rps6ka5, Smarcb1, Rack1, Nfkbie, Map3k2, Tnip2, Mtif2, Rel, Chuk, Smarcc2, Akt2, Casp8ap2, Tnfrsf11a, Polr1d, Tnfaip3, Ywhab, Faf1, Smarce1, Pml, Cflar, Ripk2, Azi2, Casp8, Birc3, Traip, Usp2, Ikbkb, Cdc37, Dpf2, Hspb1, Tab3, Traf1, Tbkbp1, Smarca4, Unc5cl, Gab1, Hdac1, Psmd13, Pebp1, Fancd2, Pias3, Kcnq1, Map3k3, Prkaca, Crebbp, Psmc2, Polr1g, Src, Hdac6, Prkcz, Cdc34, Mcm7, Pkn1, Rnf216, Ube2d2, Smarcc1, Sumo1, Nsmaf, Rps11, Ptk2, Alpl, Tradd, Polr1a, Bcl3, Nr2c2, Bcl7a, Csnk2a2, Psmd3, Psmd6, Polr2sl1, Casp7, Rasal2, Polr1b, Usp11, Mark2, Akap8, Papola, Stat1, Kpna2, Ddx3x, Rpl6, Pfdn2, Dap, Lrpprc, Ptpn11, Ywhaq, Trpc4ap, Psmb5, Tab1

Diagram labels: Accession Number: NetPath 9; cellmap:9; Receptor; Ligand; Molecule in the pathway; Proteins in a complex interaction; Enzyme complex; Molecular association; (Protein-protein interaction); Reaction through unknown mechanisms/molecules; Autophosphorylation; Acetylation; Deacetylation; Glycosylation; Methylation; Demethylation; Palmitoylation; Phosphorylation; Sumoylation; Desumoylation; Ubiquitination; Activation; Inhibition; Recruitment; Control; Translocation; CY ->NU; Cytoplasm; Extracellular; Endosome; Endoplasmic reticulum; Golgi apparatus; Mitochondrion; Nucleus; Plasma membrane